MNXR146816: Leukotriene C4 exchange

Reaction: leukotriene C4 [side 1] = leukotriene C4 [side 2]
Mass and charge balanced. Transport between compartments.
Compounds:
- leukotriene C4 (MNXM1371560; chebi:57973), C30H45N3O9S, charge -2, SMILES CCCCC/C=C\C/C=C\C=C\C=C\[C@@H](SC[C@H](NC(=O)CC[C@H]([NH3+])C(=O)[O-])C(=O)NCC(=O)[O-])[C@@H](O)CCCC(=O)[O-]

The same reaction in each source database:
- BiGG EX_leuktrC4_e (Leukotriene C4 exchange): Leukotriene C4 ER [model boundary] = Leukotriene C4 ER [extracellular]
- BiGG r2341 (Organic anion transporter 5 Utilized transport): Leukotriene C4 ER [cytosol] = Leukotriene C4 ER [extracellular]
- Rhea 72743: leukotriene C4(out) = leukotriene C4(in)
- SABIO-RK 13301: Leukotriene C4 [inside] <=> Leukotriene C4 [outside]
- VMH r2341: leukotriene C4(2-) [extracellular] => leukotriene C4(2-) [cytosol]
